BAIBA, which is secreted from skeletal muscle during physical exercise, acts on vascular endothelial cells (currently, it is unknown whether MRGPRD functions as a receptor for BAIBA in these cells), upregulating the expression of PGC-1B and ERRA
PGC-1β Mediates the Atheroprotective Roles of β-Aminoisobutyric Acid (BAIBA) in Vascular Endothelial Cells. Hiroyasu Yamamoto, et al. J Atheroscler Thromb. 2026 May 1;33(5). PMC13158041, F5

BAIBA, which is secreted from skeletal muscle during physical exercise, acts on vascular endothelial cells (currently, it is unknown whether MRGPRD functions as a receptor for BAIBA in these cells), upregulating the expression of PGC-1β and ERRα. Increased PGC-1β levels lead to enhanced phosphorylation of both AKT and AMPK, subsequently resulting in the phosphorylation and activation of eNOS. Furthermore, increased PGC-1β suppresses the TNFα-NFκB pathway, which leads to the reduced expression of various inflammation-related molecules (e.g., E-selectin and VCAM-1). This suppression may be partially attributed to inhibition of IKK activity via AMPK activation. Meanwhile, the increased PGC-1β and ERRα also synergistically boosted the levels of molecules involved in the NFκB degradation pathway, including PDLIM2 and COMMD1, which contribute to an anti-inflammatory effect.Abbreviations: AKT, protein kinase B; AMP-activated protein kinase; BAIBA, β-aminoisobutyric acid; COMMD1, Copper metabolism Murr1 domain-containing protein 1; eNOS, endothelial nitric oxide synthase; ERRα, estrogen-related receptor alpha; IKK, IκB kinase; MRGPRD, MAS-related G protein-coupled receptor, member D; NFκB, nuclear factor-kappa B; PDKIM2, PDZ and LIM domain protein; PGC-1β, peroxisome proliferator-activated receptor gamma coactivator 1-beta; TNFα, tumor necrosis factor alpha; VCAM-1, vascular cell adhesion molecule-1

Text mining of the figure suggests these Homo sapiens genes: MRGPRD, PGC, PDLIM2, COMMD1, VCAM1
